Text mining of the figure suggests these Homo sapiens genes: LAP, SMURF2, SMAD2, SMAD3, SMAD7, MIR98, STAT3, SMAD4

Caption: Mechanisms through which microRNAs (miRNAs) implicated in the TGF-β signaling pathway in the lung epithelial cells and fibroblasts. The majority of TGF-β is in a latent form and kept inactive by the latency-associated peptide (LAP) in the extracellular milieu. Upon release from LAP, TGF-β dimers then associate with the type II TGF-β receptor, that in turn associates with the type I receptor, leading to the activation of the receptor heterodimer and initiation of a variety of signaling pathways. Both Smad-mediated and non-Smad mediated pathways are involved, leading to activation of target genes involved in epithelial mesenchymal transition (EMT), differentiation, proliferation, migration, pro-fibrotic activity and ECM. miRNA targeting components of TGF-β signaling are shown (Green color indicates enhancer, whereas red color indicates suppressor).
Paper: MicroRNAs as potential targets for progressive pulmonary fibrosis. Subbiah Rajasekaran, et al. Front Pharmacol. 2015;6:254. PMC4633493, FIGURE 1
Pathway figure: Mechanisms through which microRNAs (miRNAs) implicated in the TGFB signaling pathway in the lung epithelial cells and fibroblasts
